N(4)-{beta-D-GlcNAc-(1->2)-alpha-D-Man-(1->3)-[beta-D-GlcNAc-(1->2)-alpha-D-Man-(1->6)]-beta-D-Man-(1->4)-beta-D-GlcNAc-(1->4)-beta-D-GlcNAc}-L-asparaginyl-[protein] + 3'-phosphoadenylyl sulfate = an N(4)-{6-O-sulfo-beta-D-GlcNAc-(1->2)-alpha-D-Man-(1->3)-[beta-D-GlcNAc-(1->2)-alpha-D-Man-(1->6)]-beta-D-Man-(1->4)-beta-D-GlcNAc-(1->4)-beta-D-GlcNAc}-L--asparaginyl-[protein] + adenosine 3',5'-bisphosphate + H(+)
Rhea reaction RHEA:84275

Left side:
- N(4)-{beta-D-GlcNAc-(1->2)-alpha-D-Man-(1->3)-[beta-D-GlcNAc-(1->2)-alpha-D-Man-(1->6)]-beta-D-Man-(1->4)-beta-D-GlcNAc-(1->4)-beta-D-GlcNAc}-L-asparaginyl-[protein]: GENERIC:13526; reactive part N(4)-{beta-D-GlcNAc-(1->2)-alpha-D-Man-(1->3)-[beta-D-GlcNAc-(1->2)-alpha-D-Man-(1->6)]-beta-D-Man-(1->4)-beta-D-GlcNAc-(1->4)-beta-D-GlcNAc}-L-Asn residue (CHEBI:60651)
- 3'-phosphoadenylyl sulfate [3'-phosphonato-5'-adenylyl sulfate(4−)]: CHEBI:58339; formula C10H11N5O13P2S, charge -4; SMILES Nc1ncnc2c1ncn2[C@@H]1O[C@H](COP(=O)([O-])OS(=O)(=O)[O-])[C@@H](OP(=O)([O-])[O-])[C@H]1O
Right side:
- an N(4)-{6-O-sulfo-beta-D-GlcNAc-(1->2)-alpha-D-Man-(1->3)-[beta-D-GlcNAc-(1->2)-alpha-D-Man-(1->6)]-beta-D-Man-(1->4)-beta-D-GlcNAc-(1->4)-beta-D-GlcNAc}-L--asparaginyl-[protein]: GENERIC:20335; reactive part an N(4)-{6-O-sulfo-beta-D-GlcNAc-(1->2)-alpha-D-Man-(1->3)-[beta-D-GlcNAc-(1->2)-alpha-D-Man-(1->6)]-beta-D-Man-(1->4)-beta-D-GlcNAc-(1->4)-beta-D-GlcNAc}-L-Asn residue (CHEBI:233660)
- adenosine 3',5'-bisphosphate [adenosine 3',5'-bismonophosphate(4−)]: CHEBI:58343; formula C10H11N5O10P2, charge -4; SMILES Nc1ncnc2c1ncn2[C@@H]1O[C@H](COP(=O)([O-])[O-])[C@@H](OP(=O)([O-])[O-])[C@H]1O
- H(+) [hydron]: CHEBI:15378; formula H, charge 1; SMILES [H+]
Reaction SMILES (left to right): *N[C@@H](CC(=O)N[C@@H]1O[C@H](CO)[C@@H](O[C@@H]2O[C@H](CO)[C@@H](O[C@@H]3O[C@H](CO[C@H]4O[C@H](CO)[C@@H](O)[C@H](O)[C@@H]4O[C@@H]4O[C@H](CO)[C@@H](O)[C@H](O)[C@H]4NC(C)=O)[C@@H](O)[C@H](O[C@H]4O[C@H](CO)[C@@H](O)[C@H](O)[C@@H]4O[C@@H]4O[C@H](CO)[C@@H](O)[C@H](O)[C@H]4NC(C)=O)[C@@H]3O)[C@H](O)[C@H]2NC(C)=O)[C@H](O)[C@H]1NC(C)=O)C(*)=O.NC1=NC=NC2=C1N=CN2[C@@H]1O[C@H](COP(=O)([O-])OS(=O)(=O)[O-])[C@@H](OP(=O)([O-])[O-])[C@H]1O>>*N[C@@H](CC(=O)N[C@@H]1O[C@H](CO)[C@@H](O[C@@H]2O[C@H](CO)[C@@H](O[C@@H]3O[C@H](CO[C@H]4O[C@H](CO)[C@@H](O)[C@H](O)[C@@H]4O[C@@H]4O[C@H](CO)[C@@H](O)[C@H](O)[C@H]4NC(C)=O)[C@@H](O)[C@H](O[C@H]4O[C@H](CO)[C@@H](O)[C@H](O)[C@@H]4O[C@@H]4O[C@H](COS(=O)(=O)[O-])[C@@H](O)[C@H](O)[C@H]4NC(C)=O)[C@@H]3O)[C@H](O)[C@H]2NC(C)=O)[C@H](O)[C@H]1NC(C)=O)C(*)=O.NC1=NC=NC2=C1N=CN2[C@@H]1O[C@H](COP(=O)([O-])[O-])[C@@H](OP(=O)([O-])[O-])[C@H]1O.[H+]
Status: approved, chemically balanced.

Enzymes curated in Swiss-Prot (2 proteins, 2 organisms):
- Homo sapiens (Human): CHST2, Carbohydrate sulfotransferase 2 (Q9Y4C5; physiological direction left-to-right; experimental; PMID:35939855)
- Mus musculus (Mouse): Chst2, Carbohydrate sulfotransferase 2 (Q80WV3; physiological direction left-to-right; by similarity)

Literature: PMID:35939855
